Pathway figure: Redox signaling pathways regulate cardiac hypertrophy
Paper: Redox signaling in cardiovascular health and disease. Nageswara R. Madamanchi, et al. Free Radic Biol Med. ;0:473-501. PMC3883979, Fig. 2

Caption: Redox signaling pathways regulate cardiac hypertrophy. Nox2 NADPH oxidase stimulation in response to G-protein-coupled receptor agonists or mechanical stretch activates the Ask1–NF-κB pathway, inducing cardiac hypertrophy. HDAC4 suppresses the activity of prohypertrophic transcription factors. Phosphorylation or oxidation of HDAC4 during oxidative stress conditions results in its export to the cytosol, leading to hypertrophy []. Abbreviations used: AngII, angiotensin II; Ask1, apoptosis signaling kinase 1; CaMKII, calcium/calmodulin-dependent kinase II; CAMTA2, calmodulin-binding transcription activator 2; CRM1, chromosomal region maintenance-1; Dnajb5, DnaJ homolog subfamily B member 5; GPCR, G-protein-coupled receptor; GRK, G-protein-coupled receptor kinase; HDAC, histone deacetylase; HDAC-P, phosphorylated HDAC; Imp, importin α; JNK, c-Jun N-terminal kinase; MEF-2, myocyte enhancer factor-2; NFAT, nuclear factor of activated T cells; NF-κB, nuclear factor-κB; ox, oxidized; red, reduced; TBP-2, thioredoxin binding protein-2; Trx1, thioredoxin 1.
